A KEGG ortholog group

Functional classification:
* KEGG Orthology (KO) > Brite Hierarchies > Protein families: metabolism > Peptidases and inhibitors
* Peptidases and inhibitors > Metallo peptidases > Family M20

This ortholog is beta-Ala-Xaa dipeptidase.
KEGG ortholog K01274
Symbol: pepV
EC: 3.4.13.-

Cross-references:
* COG: COG0624

References:
* Vongerichten KF et al. Cloning and nucleotide sequence analysis of pepV, a carnosinase gene from Lactobacillus delbrueckii subsp. lactis DSM 7290, and partial characterization of the enzyme. Microbiology (Reading) 140 ( Pt 10):2591-600 (1994) PMID:7528082
